Relations of Homo sapiens MED10 in Comparative Toxicogenomics Database, through Pathway Commons
Pathway Commons computed the links between genes from records about chemicals. Many just mean that two genes share a chemical or a treatment in the cited papers.

MED10 has its state changed by ABCB1 [PMID 25728017, 28903495]; ALAD [PMID 16341691, 19515364, 20510440, 28903495, 30025905, 30081045]; ALDH2 [PMID 28212632, 28903495]; AQP7 [PMID 11972053, 32406909]; AQP9 [PMID 11972053, 19341753, 32406909]; AS3MT [PMID 28537708, 32406909]; BACH1 [PMID 28903495, 36096218]; CTSL [PMID 23968587, 32406909]; GCLM [PMID 25728017, 28903495]; GSTO1 [PMID 16930657, 32406909]; GSTT1 [PMID 25728017, 28903495]; HECTD4 [PMID 28212632, 28903495]; MT2A [PMID 22005883, 28903495]; MYL2 [PMID 28212632, 28903495]; PNP [PMID 12928150, 19248796, 32406909]; SLC11A2 [PMID 25483413, 28903495]; SLC4A7 [PMID 17687451, 28903495]; SLCO1B1 [PMID 16479312, 32406909]; STIM1 [PMID 24953315, 28903495]; TRPC1 [PMID 24953315, 28903495]; VDR [PMID 19515364, 20692022, 23433214, 28903495].
MED10 is affected by Arsenic [PMID 25304211]; CGP 52608 [PMID 28238834]; Lactic Acid [PMID 30851411]; N(alpha)-methyl-L-tryptophan [PMID 31054353]; arsenite(3-) [PMID 32406909]; benzo[a]pyrene [PMID 27901495]; bisphenol A [PMID 21786754, 29275510, 30903817, 33376534]; carbamazepine [PMID 24752500, 25979313]; cisplatin [PMID 27392435]; copper(II) sulfate [PMID 19549813]; cyclosporin A [PMID 20106945, 25562108]; diclofenac [PMID 24752500]; disodium selenite [PMID 18175754]; ethyl methanesulfonate [PMID 23649840]; formaldehyde [PMID 23649840]; lead(0) [PMID 28903495]; methyl methanesulfonate [PMID 23649840]; methylparaben [PMID 31745603]; nickel sulfate [PMID 22714537]; perfluorononanoic acid [PMID 32588087]; phenobarbital [PMID 19159669]; quercetin [PMID 21632981]; rotenone [PMID 29955902]; silicon dioxide [PMID 25895662]; sunitinib [PMID 31533062].
MED10 is affected by tunicamycin [PMID 22378314]; valproic acid [PMID 25979313].
MED10 is in a complex with G3BP1; RORA.